Curated chemical-gene interactions, Comparative Toxicogenomics Database
Organism: Homo sapiens

Effects on cell and tissue processes:
- apilimod inhibits the reaction [[PIKFYVE protein results in increased the compound biosynthetic process] which results in increased chemical synthesis of the compound], in HEK293 Cells (PMID 30240452)
- [PIKFYVE protein results in increased the compound biosynthetic process] which results in increased chemical synthesis of the compound, in HEK293 Cells (PMID 30240452)

Compound: phosphatidylinositol 5-phosphate (MeSH C113567)
